Candidate Homo sapiens genes, from OCR of the figure and alias matching: NDRG3, VHL, MAVS, TBK1, IRF3
Candidate Mus musculus genes, from OCR of the figure and alias matching: Ndrg3, Vhl, Mavs, Tbk1, Irf3

Caption: (1) Hypoxia-induced lactate binds to NRDG3 and prevents it from pVHL-dependent degradation; stabilized NDRG3 protein binds c-Raf to mediate activation of the Raf-ERK pathway. (2) Binding to lactate interrupts MAVS mitochondrial localization, RIG-I and MAVS interaction, subsequent MAVS aggregation, and attenuates downstream TBK1-IRF3 signaling. (3) Lactate accumulation produces lactyl-coA for histone lactylation that contributes to target gene expression in macrophages.
Paper: Cancer Cells Don’t Live Alone: Metabolic Communication within Tumor Microenvironments. Fuming Li, et al. Dev Cell. ;54(2):183-195. PMC7375918, F4
Pathway figure: Emerging Functions of Lactate in Regulating Signal Transduction and Gene Expression
